SBML model, repository sybila/biodivine-boolean-models: Oxidative Stress Pathway

Publication: PMID 23134720

Oxidative stress is a consequence of normal and abnormal cellular metabolism and is linked to the development of human diseases. The effective functioning of the pathway responding to oxidative stress protects the cellular DNA against oxidative damage; conversely the failure of the oxidative stress response mechanism can induce aberrant cellular behavior leading to diseases such as neurodegenerative disorders and cancer. Thus, understanding the normal signaling present in oxidative stress response pathways and determining possible signaling alterations leading to disease could provide us with useful pointers for therapeutic purposes. Using knowledge of oxidative stress response pathways from the literature, we developed a Boolean network model whose simulated behavior is consistent with earlier experimental observations from the literature. Concatenating the oxidative stress response pathways with the PI3-Kinase-Akt pathway, the oxidative stress is linked to the phenotype of apoptosis, once again through a Boolean network model. Furthermore, we present an approach for pinpointing possible fault locations by using temporal variations in the oxidative stress input and observing the resulting deviations in the apoptotic signature from the normally predicted pathway. Such an approach could potentially form the basis for designing more effective combination therapies against complex diseases such as cancer. RESULTS: In this paper, we have developed a Boolean network model for the oxidative stress response. This model was developed based on pathway information from the current literature pertaining to oxidative stress. Where applicable, the behaviour predicted by the model is in agreement with experimental observations from the published literature. We have also linked the oxidative stress response to the phenomenon of apoptosis via the PI3k/Akt pathway. CONCLUSIONS: It is our hope that some of the additional predictions here, such as those pertaining to the oscillatory behaviour of certain genes in the presence of oxidative stress, will be experimentally validated in the near future. Of course, it should be pointed out that the theoretical procedure presented here for pinpointing fault locations in a biological network with feedback will need to be further simplified before it can be even considered for practical biological validation.

Compartments: extracellular; cytosol

Species
- Stress [extracellular]: symbol S_7; fixed. Oxidative Stess
- Keap1 [cytosol]: symbol S_1; initial 0; levels 0-1. Kelch-Like ECH-Associated Protein 1 UniProt AccessionID: Q14145
- PKC [cytosol]: symbol S_2; initial 0; levels 0-1. The protein kinase c family consists of 15 isozymes in humans [49]. Protein Kinase C alpha Uniprot ID: P17252 Gene Name: PRKCA Gene ID:5578
- Bad [cytosol]: symbol S_3; initial 0; levels 0-1. Bcl2 antagonist of cell death Uniprot ID: Q92934 Gene Name: BAD Gene ID: 572
- Bcl2 [cytosol]: symbol S_4; initial 0; levels 0-1. B-Cell CLL/lymphoma 2 UniProt ID: P10415 Gene Name: BCL2 Gene ID: 596
- ROS [cytosol]: symbol S_5; initial 0; levels 0-1. Represents reactive oxygen intermediaries/species.
- PIP3 [cytosol]: symbol S_6; initial 0; levels 0-1. Phosphatidylinositol (3,4,5)-triphosphate.
- PI3K [cytosol]: symbol S_8; initial 0; levels 0-1. phosphoinositide-3-kinase catalytic, alpha polypeptide (PIK3CA) UniProt Accession ID: P42336 catalytic, beta polypeptide (PIK3CB) UniProt Accessio
- Nrf2 [cytosol]: symbol S_9; initial 0; levels 0-1. Nuclear factor erythroid 2-related factor 2 UniProt AccessionID: Q16236
- PTEN [cytosol]: symbol S_10; initial 0; levels 0-1. Phosphatase and tensin homolog Also known as: Phosphatidylinositol 3,4,5-trisphosphate 3-phosphatase and dual-specificity protein phosphatase PTEN UniProt ID: P60484
- PIP2 [cytosol]: symbol S_11; initial 0; levels 0-1. Phosphatidylinositol-4,5-biphosphate Molecular Formula: C9
- Akt [cytosol]: symbol S_12; initial 0; levels 0-1. v-akt murine thymoma viral oncogene homolog 1 [Homo sap
- Bach1 [cytosol]: symbol S_13; initial 0; levels 0-1. BTB and CNC Homology 1, Basic Leucine Zipper Transcription Factor 1 (BACH1) UniProt AccessionID: O14867
- p53 [cytosol]: symbol S_14; initial 0; levels 0-1. Tumor protein p53[Homo sapiens(human)]
- ATM [cytosol]: symbol S_15; initial 0; levels 0-1. Serine-protein kinase ATM, Ataxia-telangiectasia, mutated (ATM) UniProt ID: Q13315
- GSK3b [cytosol]: symbol S_16; initial 0; levels 0-1. Glycogen synthase kinase-3 beta UniProt AccessionID: P49841
- Mdm2 [cytosol]: symbol S_17; initial 0; levels 0-1. MDM2 oncogene, E3 ubiquitin protein ligase [Homo sapiens (human)]
- Ras [cytosol]: symbol S_18; initial 0; levels 0-1. Ras-like Protein UniProt Accession ID: P0CQ42
- ARE [cytosol]: symbol S_19; initial 0; levels 0-1. anti-oxidant response element

Logical rules
- Keap1 [cytosol]: level 1 if S_9 = 1 and not (S_13 = 1) or S_1 = 1 and not (S_13 = 1); otherwise 0
   inputs: Keap1 [cytosol] (activates), Nrf2 [cytosol] (activates), Bach1 [cytosol] (inhibits)
   Keap 1 is activated by Nrf2 or Keap1. Bach1 inactivates Keap1.
- PKC [cytosol]: level 1 if S_5 = 1 and (not (S_19 = 1) or not (S_19 = 1)); otherwise 0
   inputs: ARE [cytosol] (inhibits), ROS [cytosol] (activates)
   PKC is activated by ROS when ARE is inactive.
- Bad [cytosol]: level 1 if not (S_12 = 1); otherwise 0
   inputs: Akt [cytosol] (inhibits)
   Akt inhibits Bad.
- Bcl2 [cytosol]: level 1 if not (S_14 = 1 or S_3 = 1); otherwise 0
   inputs: p53 [cytosol] (inhibits), Bad [cytosol] (inhibits)
   BCL2 is activated by p53 and inhibited by Bad.
- ROS [cytosol]: level 1 if S_7 = 1 and not (S_19 = 1); otherwise 0
   inputs: ARE [cytosol] (inhibits), Stress [extracellular] (activates)
   ROS is activated via Stress, and inhibited by ARE.
- PIP3 [cytosol]: level 1 if S_11 = 1 and not (S_10 = 1); otherwise 0
   inputs: PIP2 [cytosol] (activates), PTEN [cytosol] (inhibits)
   PIP3 is generated from PIP2 and inhibited by PTEN.
- PI3K [cytosol]: level 1 if S_18 = 1; otherwise 0
   inputs: Ras [cytosol] (activates)
   Ras activates PI3K
- Nrf2 [cytosol]: level 1 if S_12 = 1 or S_2 = 1 or not (S_1 = 1 or S_12 = 1 or S_2 = 1); otherwise 0
   inputs: Keap1 [cytosol] (inhibits), Akt [cytosol] (activates), PKC [cytosol] (activates)
   Nrf2 is activated by Akt and PKC. Nrf2 is inhibited by Keap1.
- PTEN [cytosol]: level 1 if not (S_5 = 1); otherwise 0
   inputs: ROS [cytosol] (inhibits)
   PTEN is inhibited by ROS.
- PIP2 [cytosol]: level 1 if S_8 = 1; otherwise 0
   inputs: PI3K [cytosol] (activates)
   PI3K activates PIP2
- Akt [cytosol]: level 1 if S_6 = 1; otherwise 0
   inputs: PIP3 [cytosol] (activates)
   Akt is activated by PIP3_345.
- Bach1 [cytosol]: level 1 if not (S_5 = 1); otherwise 0
   inputs: ROS [cytosol] (inhibits)
   Bach1 is inhibited by ROS.
- p53 [cytosol]: level 1 if S_15 = 1 and not (S_17 = 1); otherwise 0
   inputs: Mdm2 [cytosol] (inhibits), ATM [cytosol] (activates)
   p53 is activavted by ATM and inihibited by Mdm2.
- ATM [cytosol]: level 1 if S_5 = 1; otherwise 0
   inputs: ROS [cytosol] (activates)
   ROS activates ATM.
- GSK3b [cytosol]: level 1 if not (S_12 = 1); otherwise 0
   inputs: Akt [cytosol] (inhibits)
   GSK3b is inhibited by Akt.
- Mdm2 [cytosol]: level 1 if S_14 = 1 and not (S_15 = 1) or S_12 = 1 and not (S_15 = 1); otherwise 0
   inputs: ATM [cytosol] (inhibits), p53 [cytosol] (activates), Akt [cytosol] (activates)
   Mdm2 is activated by Akt or p53 and inihibited by ATM.
- Ras [cytosol]: level 1 if S_5 = 1; otherwise 0
   inputs: ROS [cytosol] (activates)
   Ras is activated by ROS.
- ARE [cytosol]: level 1 if S_9 = 1 and not (S_19 = 1 or S_13 = 1 or S_16 = 1); otherwise 0
   inputs: GSK3b [cytosol] (inhibits), Nrf2 [cytosol] (activates), ARE [cytosol] (inhibits), Bach1 [cytosol] (inhibits)
   ARE is activated by Nrf2 and inhibited by Bach1 or GSK3-beta or ARE.